RRM2B (ribonucleotide reductase M2 B (TP53 inducible))
Signalling relations curated in SPIKE. Organism: Homo sapiens.

Member of: RRM-B (complex)
Upstream: MDM2 inhibits (-) RRM2B by ubiquitination [Chang 2008, PMID 19015526]
Upstream: ATM activates (+) RRM2B by phosphorylation [Chang 2008, PMID 19015526]
Upstream: TP53 activates (+) RRM2B by transcription regulation [Yanamoto S 2003, PMID 12565178]
Downstream: RRM2B inhibits (-) H2O2 by mrna stability [Xue 2006, PMID 16488986]
Interacts with: RRM1 (IP) [PMID 14583450]; TP53 (IP) [PMID 12615712, 16713569]